One subsystem of iECUMN_1333, a genome-scale metabolic model of Escherichia coli UMN026: 52 reactions and 15 genes.

reaction | equation | compartment | EC | gene rule | PMID
Acyl-CoA dehydrogenase (butanoyl-CoA) | Butanoyl-CoA + FAD <-> Crotonoyl-CoA + FADH2 | cytosol | 1.3.99.3, 1.3.8.1, 1.3.99.-, 1.3.3.6, 1.3.8.7 | fadE | -
3-hydroxyacyl-CoA dehydratase (3-hydroxybutanoyl-CoA) | (S)-3-Hydroxybutanoyl-CoA <-> Crotonoyl-CoA + H2O | cytosol | 4.2.1.150, 4.2.1.17, 4.2.1.55 | fadB or yfcX | -
Acyl-CoA dehydrogenase (hexanoyl-CoA) | FAD + Hexanoyl-CoA (n-C6:0CoA) <-> FADH2 + Trans-Hex-2-enoyl-CoA | cytosol | 1.3.99.3 | fadE | -
3-hydroxyacyl-CoA dehydratase (3-hydroxyhexanoyl-CoA) | (S)-3-Hydroxyhexanoyl-CoA <-> H2O + Trans-Hex-2-enoyl-CoA | cytosol | 4.2.1.17, 4.2.1.74 | fadB or yfcX | -
Acyl-CoA dehydrogenase (octanoyl-CoA) | FAD + Octanoyl-CoA (n-C8:0CoA) <-> FADH2 + Trans-Oct-2-enoyl-CoA | cytosol | 1.3.99.3, 1.3.99.-, 1.3.3.6, 1.3.8.8, 1.3.8.7 | fadE | -
3-hydroxyacyl-CoA dehydratase (3-hydroxyoctanoyl-CoA) | (S)-3-Hydroxyoctanoyl-CoA <-> H2O + Trans-Oct-2-enoyl-CoA | cytosol | 4.2.1.17, 4.2.1.74 | fadB or yfcX | -
Acyl-CoA dehydrogenase (decanoyl-CoA) | Decanoyl-CoA (n-C10:0CoA) + FAD <-> Trans-Dec-2-enoyl-CoA + FADH2 | cytosol | 1.3.99.3 | fadE | -
3-hydroxyacyl-CoA dehydratase (3-hydroxydecanoyl-CoA) | (S)-3-Hydroxydecanoyl-CoA <-> Trans-Dec-2-enoyl-CoA + H2O | cytosol | 4.2.1.17, 4.2.1.74 | fadB or yfcX | -
Acyl-CoA dehydrogenase (dodecanoyl-CoA) | Dodecanoyl-CoA (n-C12:0CoA) + FAD <-> Trans-Dodec-2-enoyl-CoA + FADH2 | cytosol | 1.3.99.3, 1.3.99.-, 1.3.3.6, 1.3.8.8, 1.3.8.7 | fadE | -
3-hydroxyacyl-CoA dehydratase (3-hydroxydodecanoyl-CoA) | (S)-3-Hydroxydodecanoyl-CoA <-> Trans-Dodec-2-enoyl-CoA + H2O | cytosol | 4.2.1.17, 4.2.1.74 | fadB or yfcX | -
Acyl-CoA dehydrogenase (tetradecanoyl-CoA) | FAD + Tetradecanoyl-CoA (n-C14:0CoA) <-> FADH2 + Trans-Tetradec-2-enoyl-CoA | cytosol | 1.3.99.3, 1.3.8.9, 1.3.99.-, 1.3.3.6, 1.3.8.8, 1.3.8.7 | fadE | -
3-cis-2-trans-enoyl-CoA isomerase | Tetradecenoyl-CoA (n-C14:1CoA) <-> Trans-Tetradec-2-enoyl-CoA | cytosol | 5.3.3.8 | fadB | -
3-hydroxyacyl-CoA dehydratase (3-hydroxytetradecanoyl-CoA) | (S)-3-Hydroxytetradecanoyl-CoA <-> H2O + Trans-Tetradec-2-enoyl-CoA | cytosol | 4.2.1.17, 4.2.1.74 | fadB or yfcX | -
Acyl-CoA dehydrogenase (octadecanoyl-CoA) | FAD + Stearoyl-CoA (n-C18:0CoA) <-> FADH2 + Trans-Octadec-2-enoyl-CoA | cytosol | - | fadE | -
3-cis-2-trans-enoyl-CoA isomerase | Octadecenoyl-CoA (n-C18:1CoA) <-> Trans-Octadec-2-enoyl-CoA | cytosol | 5.3.3.8 | fadB | -
3-hydroxyacyl-CoA dehydratase (3-hydroxyoctadecanoyl-CoA) | (S)-3-Hydroxyoctadecanoyl-CoA <-> H2O + Trans-Octadec-2-enoyl-CoA | cytosol | 4.2.1.134, 4.2.1.17 | fadB or yfcX | -
3-cis-2-trans-enoyl-CoA isomerase | Hexadecenoyl-CoA (n-C16:1CoA) <-> Trans-Hexadec-2-enoyl-CoA | cytosol | 5.3.3.8 | fadB | -
Acyl-CoA dehydrogenase (hexadecanoyl-CoA) | FAD + Palmitoyl-CoA (n-C16:0CoA) <-> FADH2 + Trans-Hexadec-2-enoyl-CoA | cytosol | 1.3.99.3, 1.3.8.9, 1.3.99.-, 1.3.3.6, 1.3.8.8, 1.3.8.7 | fadE | -
3-hydroxyacyl-CoA dehydratase (3-hydroxyhexadecanoyl-CoA) | (S)-3-Hydroxyhexadecanoyl-CoA <-> H2O + Trans-Hexadec-2-enoyl-CoA | cytosol | 4.2.1.17, 4.2.1.74 | fadB or yfcX | -
3-cis-2-trans-enoyl-CoA isomerase | Octadecenoyl-CoA (n-C18:1CoA) -> Trans-Octadec-2-enoyl-CoA | cytosol | 5.3.3.8 | fadB | -
3-cis-2-trans-enoyl-CoA isomerase | Hexadecenoyl-CoA (n-C16:1CoA) -> Trans-Hexadec-2-enoyl-CoA | cytosol | 5.3.3.8 | fadB | -
3-cis-2-trans-enoyl-CoA isomerase | Tetradecenoyl-CoA (n-C14:1CoA) -> Trans-Tetradec-2-enoyl-CoA | cytosol | 5.3.3.8 | fadB | -
Acetyl-CoA C-acetyltransferase | 2 Acetyl-CoA <-> Acetoacetyl-CoA + CoA | cytosol | 2.3.1.9 | atoB or yfcY or fadA | -
3-hydroxyacyl-CoA dehydrogenase (acetoacetyl-CoA) | Acetoacetyl-CoA + H+ + NADH <-> (S)-3-Hydroxybutanoyl-CoA + NAD+ | cytosol | 1.1.1.35 | fadB or yfcX | -
3-hydroxyacyl-CoA dehydrogenase (acetoacetyl-CoA) | (S)-3-Hydroxybutanoyl-CoA + NAD+ -> Acetoacetyl-CoA + H+ + NADH | cytosol | 1.1.1.35 | fadB or yfcX | -
Acetyl-CoA C-acyltransferase (butanoyl-CoA) (r) | Acetyl-CoA + Butanoyl-CoA <-> 3-Oxohexanoyl-CoA + CoA | cytosol | 2.3.1.9, 2.3.1.16 | yfcY or fadA | -
3-hydroxyacyl-CoA dehydrogenase (3-oxohexanoyl-CoA) | 3-Oxohexanoyl-CoA + H+ + NADH <-> (S)-3-Hydroxyhexanoyl-CoA + NAD+ | cytosol | 1.1.1.35, 1.1.1.211 | fadB or yfcX | -
3-hydroxyacyl-CoA dehydrogenase (3-oxohexanoyl-CoA) | (S)-3-Hydroxyhexanoyl-CoA + NAD+ -> 3-Oxohexanoyl-CoA + H+ + NADH | cytosol | 1.1.1.35, 1.1.1.211 | fadB or yfcX | -
Acetyl-CoA C-acyltransferase (hexanoyl-CoA) (r) | Acetyl-CoA + Hexanoyl-CoA (n-C6:0CoA) <-> 3-Oxooctanoyl-CoA + CoA | cytosol | 2.3.1.9 | yfcY or fadA | -
3-hydroxyacyl-CoA dehydrogenase (3-oxooctanoyl-CoA) | 3-Oxooctanoyl-CoA + H+ + NADH <-> (S)-3-Hydroxyoctanoyl-CoA + NAD+ | cytosol | 1.1.1.35, 1.1.1.211 | fadB or yfcX | -
3-hydroxyacyl-CoA dehydrogenase (3-oxooctanoyl-CoA) | (S)-3-Hydroxyoctanoyl-CoA + NAD+ -> 3-Oxooctanoyl-CoA + H+ + NADH | cytosol | 1.1.1.35, 1.1.1.211 | yfcX or fadB | -
Acetyl-CoA C-acyltransferase (octanoyl-CoA) (r) | Acetyl-CoA + Octanoyl-CoA (n-C8:0CoA) <-> 3-Oxodecanoyl-CoA + CoA | cytosol | 2.3.1.9, 2.3.1.16 | yfcY or fadA | -
3-hydroxyacyl-CoA dehydrogenase (3-oxodecanoyl-CoA) | 3-Oxodecanoyl-CoA + H+ + NADH <-> (S)-3-Hydroxydecanoyl-CoA + NAD+ | cytosol | 1.1.1.35, 1.1.1.211 | fadB or yfcX | -
3-hydroxyacyl-CoA dehydrogenase (3-oxodecanoyl-CoA) | (S)-3-Hydroxydecanoyl-CoA + NAD+ -> 3-Oxodecanoyl-CoA + H+ + NADH | cytosol | 1.1.1.35, 1.1.1.211 | fadB or yfcX | -
Acetyl-CoA C-acyltransferase (decanoyl-CoA) (r) | Acetyl-CoA + Decanoyl-CoA (n-C10:0CoA) <-> 3-Oxododecanoyl-CoA + CoA | cytosol | 2.3.1.9 | yfcY or fadA | -
3-hydroxyacyl-CoA dehydrogenase (3-oxododecanoyl-CoA) | 3-Oxododecanoyl-CoA + H+ + NADH <-> (S)-3-Hydroxydodecanoyl-CoA + NAD+ | cytosol | 1.1.1.35, 1.1.1.211 | fadB or yfcX | -
3-hydroxyacyl-CoA dehydrogenase (3-oxododecanoyl-CoA) | (S)-3-Hydroxydodecanoyl-CoA + NAD+ -> 3-Oxododecanoyl-CoA + H+ + NADH | cytosol | 1.1.1.35, 1.1.1.211 | fadB or yfcX | -
Acetyl-CoA C-acyltransferase (dodecanoyl-CoA) (r) | Acetyl-CoA + Dodecanoyl-CoA (n-C12:0CoA) <-> 3-Oxotetradecanoyl-CoA + CoA | cytosol | 2.3.1.9, 2.3.1.16 | yfcY or fadA | -
3-hydroxyacyl-CoA dehydrogenase (3-oxotetradecanoyl-CoA) | 3-Oxotetradecanoyl-CoA + H+ + NADH <-> (S)-3-Hydroxytetradecanoyl-CoA + NAD+ | cytosol | 1.1.1.35, 1.1.1.211 | fadB or yfcX | -
3-hydroxyacyl-CoA dehydrogenase (3-oxotetradecanoyl-CoA) | (S)-3-Hydroxytetradecanoyl-CoA + NAD+ -> 3-Oxotetradecanoyl-CoA + H+ + NADH | cytosol | 1.1.1.35, 1.1.1.211 | fadB or yfcX | -
Acetyl-CoA C-acyltransferase (tetradecanoyl-CoA) (r) | Acetyl-CoA + Tetradecanoyl-CoA (n-C14:0CoA) <-> 3-Oxohexadecanoyl-CoA + CoA | cytosol | 2.3.1.9, 2.3.1.16, 2.3.1.155 | yfcY or fadA | -
3-hydroxyacyl-CoA dehydrogenase (3-oxohexadecanoyl-CoA) | 3-Oxohexadecanoyl-CoA + H+ + NADH <-> (S)-3-Hydroxyhexadecanoyl-CoA + NAD+ | cytosol | 1.1.1.35, 1.1.1.211 | fadB or yfcX | -
3-hydroxyacyl-CoA dehydrogenase (3-oxohexadecanoyl-CoA) | (S)-3-Hydroxyhexadecanoyl-CoA + NAD+ -> 3-Oxohexadecanoyl-CoA + H+ + NADH | cytosol | 1.1.1.35, 1.1.1.211 | fadB or yfcX | -
Acetyl-CoA acyltransferase (hexadecanoyl-CoA), (r) | 3-Oxooctadecanoyl-CoA + CoA <-> Acetyl-CoA + Palmitoyl-CoA (n-C16:0CoA) | cytosol | - | yfcY or fadA | -
Acetyl-CoA carboxylase | Acetyl-CoA + ATP + Bicarbonate -> ADP + H+ + Malonyl CoA + Phosphate | cytosol | 6.4.1.2 | accA and accD and accB and accC | -
Malonyl-CoA-ACP transacylase | Acyl carrier protein + Malonyl CoA <-> CoA + Malonyl-[acyl-carrier protein] | cytosol | 2.3.1.85, 2.3.1.86, 2.3.1.0, 2.3.1.39, 2.3.1.- | acpP and fabD | -
Beta-ketoacyl-ACP synthase | Acetyl-ACP + H+ + Malonyl-[acyl-carrier protein] -> Acyl carrier protein + Acetoacetyl-ACP + CO2 | cytosol | 2.3.1.180, 2.3.1.85, 2.3.1.86, 2.3.1.179, 2.3.1.-, 2.3.1.41 | fabB or fabF | -
Acetyl-CoA ACP transacylase | Acyl carrier protein + Acetyl-CoA <-> Acetyl-ACP + CoA | cytosol | 2.3.1.180, 2.3.1.85, 2.3.1.86, 2.3.1.179, 2.3.1.-, 2.3.1.38, 2.3.1.41 | acpP and fabH | -
Beta-ketoacyl-ACP synthase (2) | Acetyl-CoA + H+ + Malonyl-[acyl-carrier protein] -> Acetoacetyl-ACP + CO2 + CoA | cytosol | 2.3.1.180 | fabH | -
Malonyl-ACP decarboxylase | H+ + Malonyl-[acyl-carrier protein] -> Acetyl-ACP + CO2 | cytosol | 4.1.1.87 | fabB | -
3-hydroxyacyl-CoA dehydrogenase (3-oxooctadecanoyl-CoA), peroxisomal | 3-Oxooctadecanoyl-CoA + H+ + NADH <-> (S)-3-Hydroxyoctadecanoyl-CoA + NAD+ | cytosol | 1.1.1.35 | fadB or yfcX | -
3-hydroxyacyl-CoA dehydrogenase (3-oxooctadecanoyl-CoA) | (S)-3-Hydroxyoctadecanoyl-CoA + NAD+ -> 3-Oxooctadecanoyl-CoA + H+ + NADH | cytosol | 1.1.1.35 | fadB or yfcX | -

Genes: atoB, yfcY, fadA, accA, accD, accB, accC, fadE, acpP, fabH, fadB, yfcX, fabB, fabF, fabD

Subsystem: Membrane Lipid Metabolism